Organism: Bacillus subtilis 168
Source: DBTBS 4.1

Genes; Synonyms; Direction; Genome position; function, COG ID and conserved groups, where given
yusM; -; 3371767..3372675; x1378-BAC
yusL; -; 3369052..3371499; yusL-BAC
yusK; -; 3368839..3370014; COG0183I
yusJ; -; 3366067..3367851; yusJ-BAC
Operon evidence: Northern blotting (7.0 kb transcript)
Reference: Matsuoka H, et al. (2006)
Comments: A yusLKJ transcript of 5.5 kb was also detected.
Binding factor
Regulation; Location; Absolute position; Binding seq.(cis-element); Experimental evidence
YsiA; Negative; -38:+55; 3372410..3372502; CTATTGAAGTCGAACCGGAAATCTTTTAAGATGAAAGAAGAAACGGGTTTCATTTTTTTTAGTCAAAAAATGAATGACTATTCATTCAATGTT
Matsuoka H, et al. (2006): NB DB PE GS FT RG
SigA; Promoter; -38:+55; 3372410..3372502; CTATTGAAGTCGAACCGGAAATCTTTTAAGATGAAAGAAGAAACGGGTTTCATTTTTTTTAGTCAAAAAATGAATGACTATTCATTCAATGTT
Matsuoka H, et al. (2006): PE NB
YvbA; Positive; ND; ND; ND
Gonzalez-Pastor JE, et al. (2003): RG DB
Terminator sequence; Absolute position; Position from stop codon; Free energy [kcal/mol]
Downstream of
TCTGATTGGCCATGAGCTCCGCATGCGCGGAGCTCTTTTTTAAGAAGCAC >>>>>>>>> <<<<<<<<<
yusJ

Regulated operon: yusMLKJ
